# Herbimycin
KEGG compound C11225
Also called: Herbimycin A

Properties:
Formula: C30H42N2O9
Exact mass: 574.289
Mol weight: 574.6625
Sequence: 0 Ahb  1 Mte  2 Mxk  3 Mtd  4 Mtk  5 Mxe  6 Mad  7 Mtn
Type: PK
Organism: Streptomyces hygroscopicus
Gene: 1-3 HbmAI [UP:Q49BE1]; 4-5 HbmAII [UP:Q49BE0]; 6-7 HbmAIII [UP:Q49BD9]

Cross-references:
CAS: 70563-58-5
PubChem: 13404
ChEBI: 5674
NIKKAJI: J126.235A
